Selenocysteinyl-tRNA(Sec) biosynthesis in Hahella chejuensis (strain KCTC 2396)

Class: Aminoacyl-tRNA biosynthesis

Sub-pathway: L-seryl-tRNA(Sec) from L-serine and tRNA(Sec)
Step 1 of 1: Serine--tRNA ligase, gene serS (HCH_02449), UniProt Q2SJB8, EC 6.1.1.11
  tRNA(Ser) + L-serine + ATP = L-seryl-tRNA(Ser) + AMP + diphosphate + H(+) [RHEA:12292]
  tRNA(Sec) + L-serine + ATP = L-seryl-tRNA(Sec) + AMP + diphosphate + H(+) [RHEA:42580]
  Location: Cytoplasm
  Function: Catalyzes the attachment of serine to tRNA(Ser). Is also able to aminoacylate tRNA(Sec) with serine, to form the misacylated tRNA L-seryl-tRNA(Sec), which will be further converted into selenocysteinyl-tRNA(Sec).
  Evidence for the pathway: by sequence model
